debromoaplysiatoxin
Homo sapiens, Comparative Toxicogenomics Database, MeSH C017179

Effects on cell and tissue processes:
- debromoaplysiatoxin inhibits the reaction [Fenretinide results in increased apoptotic process], in HL-60 Cells (PMID 7811993)
- debromoaplysiatoxin inhibits the reaction [Fenretinide results in increased apoptotic process], in Cell Line, Tumor (PMID 7811993)
